# hsa-miR-664b-3p

Organism: Homo sapiens
Source: DIANA-TarBase

Experimentally supported targets (38):
- ZC3H4 (zinc finger CCCH-type containing 4)
- RBM12B (RNA binding motif protein 12B)
- GANC (glucosidase alpha, neutral C)
- ENTPD4 (ectonucleoside triphosphate diphosphohydrolase 4)
- DDX39B (DExD-box helicase 39B)
- ARIH1 (ariadne RBR E3 ubiquitin protein ligase 1)
- MDM2 (MDM2 proto-oncogene)
- SMARCAD1 (SNF2 related chromatin remodeling ATPase with DExD box 1)
- SPARC (secreted protein acidic and cysteine rich)
- KLHL9 (kelch like family member 9)
- TNIK (TRAF2 and NCK interacting kinase)
- LSM11 (LSM11, U7 small nuclear RNA associated)
- SLC30A1 (solute carrier family 30 member 1)
- DAP3 (death associated protein 3)
- PRKAA1 (protein kinase AMP-activated catalytic subunit alpha 1)
- CBX3 (chromobox 3)
- BCL7A (BAF chromatin remodeling complex subunit BCL7A)
- CYLD (CYLD lysine 63 deubiquitinase)
- EDRF1 (erythroid differentiation regulatory factor 1)
- TLR1 (toll like receptor 1)
- YY1 (YY1 transcription factor)
- EIF4A1 (eukaryotic translation initiation factor 4A1)
- MAP3K7 (mitogen-activated protein kinase kinase kinase 7)
- PAN3 (poly(A) specific ribonuclease subunit PAN3)
- SLC16A7 (solute carrier family 16 member 7)
- EIF1AX (eukaryotic translation initiation factor 1A X-linked)
- WDR36 (WD repeat domain 36)
- RAD23B (RAD23 nucleotide excision repair protein B)
- RREB1 (ras responsive element binding protein 1)
- PLCB4 (phospholipase C beta 4)
- STYX (serine/threonine/tyrosine interacting protein)
- AQP11 (aquaporin 11)
- LNPK (lunapark, ER junction formation factor)
- WDR41 (WD repeat domain 41)
- NAP1L1 (nucleosome assembly protein 1 like 1)
- WTAP (WT1 associated protein)
- E2F5 (E2F transcription factor 5)
- GGNBP2 (gametogenetin binding protein 2)
